NPY2R (neuropeptide Y receptor Y2)
Signalling relations curated in SPIKE. Organism: Homo sapiens.

Member of: Rhodopsin-beta (family)